Organism: Homo sapiens
Source: UniProt tissue, tissue

Members (5):
- CST1, CST2, CST3, CST4, CST5

Category: Parotid saliva